SynGO synapse annotation of Galphas
GO-CAM causal activity model. Organism: Drosophila melanogaster.
Rationale: Figure 3c: pre- and post-synaptic localization of Gsα (GNAS) at NMJs in Drosophila muscles 6 and 7. "Immunolocalization at the EM level revealed that the majority of Gsα immunoreactivity is associated with the subsynaptic reticulum (SSR), with substantially lower levels present in the presynaptic nerve terminal (Fig. 3C). At the EM level, Gsα immunoreactivity does not appear to be concentrated in one region of the synapse in either the pre- or postsynaptic cell, although in the SSR, Gsα appears to be mostly associated with the plasma membrane." "To further confirm the pre- and postsynaptic localization of Gsα at larval NMJs, we took advantage of UAS transgenes that direct the expression of HA-tagged forms of wild-type Gsα (Wolfgang et al., 1996). Restricted expression of tagged forms of Gsα, as mediated by either MHC82-GAL4 driver (muscle or postsynaptic) or the elav-GAL4 driver (neuron or presynaptic), followed by immunostaining of synapses with an antibody directed to the HA epitope, clearly demonstrated the complementary pre- and postsynaptic localization of Gsα (Figs. 3D and E).". Experimental description: M&M: "The dgsR60 null, dgsB19 hypomorphic mutation, Gs27 transgene, and flies containing UAS-wtGsα, UAS-wtGiα, and UAS-HA-tagged wtGsα constructs have been described" "For EM studies, larvae were dissected as described above and fixed on ice in periodate-lysine-paraformaldehyde for 1 h, washed in PBS, and quenched for 5 min in PBS with 0.05 M glycine (McLean and Nakane, 1974)." antibody: Polyclonal antibodies to Drosophila Gsα (1/500; Wolfgang et al., 1991)

Annotated activities:
1. activity of Galphas [PMID 15063169]
   occurs in: postsynapse (part of neuromuscular junction) [PMID 15063169]

Gene products: Galphas